Pathway: dimethylallyl diphosphate biosynthesis
Organism: Bacillus thuringiensis subsp. konkukian (strain 97-27)

Class: Isoprenoid biosynthesis

Sub-pathway: dimethylallyl diphosphate from (2E)-4-hydroxy-3-methylbutenyl diphosphate
Step 1 of 1: 4-hydroxy-3-methylbut-2-enyl diphosphate reductase, gene ispH (BT9727_4028), UniProt Q6HDN0, EC 1.17.7.4
  isopentenyl diphosphate + 2 oxidized [2Fe-2S]-[ferredoxin] + H2O = (2E)-4-hydroxy-3-methylbut-2-enyl diphosphate + 2 reduced [2Fe-2S]-[ferredoxin] + 2 H(+) [RHEA:24488]
  dimethylallyl diphosphate + 2 oxidized [2Fe-2S]-[ferredoxin] + H2O = (2E)-4-hydroxy-3-methylbut-2-enyl diphosphate + 2 reduced [2Fe-2S]-[ferredoxin] + 2 H(+) [RHEA:24825]
  Cofactors: [4Fe-4S] cluster
  Evidence for the pathway: by sequence model
